A lipid-related gene of Arabidopsis thaliana (LIPID MAPS Proteome Database).

Function: Transcription activator, when associated with BHLH2/EGL3/MYC146, BHLH12/MYC1, or BHLH42/TT8. Involved in the control of flavonoid late metabolism in developing siliques. Plays a key role in determining the tissue-specific activation of leucoanthocyanidin reductase (BANYULS). {ECO:0000269 PubMed:15361138}.
Similarity: Contains 2 HTH myb-type DNA-binding domains. {ECO:0000255 PROSITE-ProRule:PRU00625}.
Subcellular Location: Nucleus.
Subunit: Interacts with BHLH2/EGL3/MYC146, BHLH12/MYC1 and BHLH42/TT8. {ECO:0000269 PubMed:15361138}.
Tissue Specificity: Expressed at a high level in immature siliques and at a lower level in flowers. Undetected in young seedlings, roots, leaves and inflorescence stems.
GO function: ATP binding (IEA); chromatin binding (IEA); DNA binding (IEA); sequence-specific DNA binding transcription factor activity (ISS)
GO process: fatty acid biosynthetic process (IMP); flavonoid biosynthetic process (IEA); proanthocyanidin biosynthetic process (IMP); response to osmotic stress (IMP); transcription, DNA-templated (IEA)
GO component: nucleus (IDA)
Domains: Homeodomain-like; Myb domain; SANT/Myb domain

This is TT2, transcription factor TT2 (Arabidopsis thaliana).